Kinetic measurements of one enzymatic reaction
Zea mays: cytokinin dehydrogenase (EC 1.5.99.12), CKX1 (Q9T0N8). Source: Catalytic reaction of cytokinin dehydrogenase: preference fro quinones as electron acceptors (PMID 14965342).
  forward direction; rate law Ternary Complex Mechanism; recombinant; pH 6.5, 37 °C; concentration(N6-(delta2-Isopentenyl)-adenine) 0.00015 M, kcat 85.4 s^-1, concentration(Menadione) 0.0005 M, concentration(unknown compound) 4.5e-09 to 7.3e-07 M

Reaction: H2O + N6-(delta2-Isopentenyl)-adenine + Menadione <-> Adenine + Reduced acceptor + 3-Methylbut-2-enal (SABIO-RK)
MetaNetX Reaction: MNXR132862